The Yeast Pheromone-induced Plasma Membrane Mating Cell Fusion Protein (PRM1) Family (TC 9.B.63)
============================================================

Transporter Classification Database family. Class 9: Incompletely Characterized Transport Systems; subclass 9.B: Putative transport proteins. 4 transport systems.

9.B.63.1.1  The yeast plasma membrane fusion protein PRM1 of 661 aas and 4 - 5 TMSs. The Kex2 golgi resident protease acts with PRM1 to promote cell fusion during mating (Heiman et al. 2007).
  Example: PRM1 of Saccharomyces cerevisiae
  Protein: PRM1 (P53835) - Plasma membrane fusion protein PRM1 - Saccharomyces cerevisiae (strain ATCC 204508 / S288c) (Baker's yeast) - 4 TMS - Cell membrane / Multi-pass membrane protein

9.B.63.1.2  Yeast mating plasma membrane fusion protein Prm1 of 703 aas and 4 - 6 TMSs (Curto et al. 2014).
  Example: Prm1 of Schizosaccharomyces pombe (fission yeast)
  Protein: prm1 (Q9P771) - Plasma membrane fusion protein prm1 - Schizosaccharomyces pombe (strain 972 / ATCC 24843) (Fission yeast) - 8 TMS - Cell membrane / Multi-pass membrane protein

9.B.63.1.3  Cell cell fusion protein, Prm1 of 739 aas and 4 - 6 TMSs
  Example: Prm1 of Emericella nidulans (Aspergillus nidulans)
  Protein: prm1 (Q5B1G6) - Plasma membrane fusion protein prm1 - Aspergillus nidulans (strain FGSC A4 / ATCC 38163 / CBS 112.46 / NRRL 194 / M139) (Emericella nidulans) - 5 TMS - Cell membrane / Multi-pass membrane protein

9.B.63.1.4  Putative fungal mating fusion protein, Prm1, of 601 aas and 6 TMSs.
  Example: Prm1 of Mortierella verticillata
  Protein: KFH65181 - KFH65181.1 hypothetical protein MVEG_08662 - Podila verticillata NRRL 6337 - 7 TMS